Biosynthesis of betaestacin I, betaestacin II in Phoma betae

Organism: Phoma betae (NCBI taxon 1979465)
Biosynthetic class: terpene, Sesterterpene (synthases btcA)
Locus: LC274619.1
Annotation: completeness unknown, quality questionable.

Compounds
betaestacin I: C25H40, 340.3130 Da; SMILES CC1=CC[C@@](CC[C@H]2C(C)C)(C)[C@]2([H])C/C=C(C)\[C@@]3([H])/C([C@@H](C)CC3)=C/C1; structure evidence: NMR [doi:10.1021/acs.orglett.7b03418]
betaestacin II:     C25H36O4, 400.2614 Da; SMILES C[C@H]\1CC[C@@H]/2/C1=C/C/C(=C/C[C@@]3(CC[C@H]([C@H]3C/C=C2/C)C(C(=O)O)C(=O)O)C)/C; structure evidence: NMR [doi:10.1016/j.tetlet.2018.02.022]; database ids pubchem:139591235, npatlas:NPA024068, chebi:217820

Genes, in cluster order
btcD (BBE36499.1; 339 aa, - strand): Alpha-ketoglutarate-dependent dioxygenase. predicted role: biosynthetic, additional; domain order TauD
btcC (BBE36500.1; 510 aa, - strand): Cytochrome P450 monooxygenase. predicted role: biosynthetic, additional; domains p450
btcB (BBE36501.1; 528 aa, - strand): Cytochrome P450 monooxygenase. predicted role: biosynthetic, additional; domains p450
btcA (BBE36502.1; 725 aa, + strand): Sesterterpene synthase. predicted role: biosynthetic, additional

References: PMID 29185768, doi:10.1016/j.tetlet.2018.02.022, doi:10.1021/acs.orglett.7b03418